Pathway figure: Canonical Wnt signaling pathway
Paper: Wnt signaling induces epithelial differentiation during cutaneous wound healing. Khosrow S Houschyar, et al. Organogenesis. 2015 Jul-Sep;11(3):95-104. PMC4879891, Figure 1
Possible Homo sapiens genes, matched automatically to the figure's text: LRP5, LRP6, CTNNB1, APC, TEF

Caption: Canonical Wnt signaling pathway. In the absence of signal, action of the destruction complex (CKIα, GSK-3β, APC, Axin) creates a hyperphosphorylated β-catenin, which is a target for ubiqitination and degradation by the proteosome. Binding of Wnt ligand to a Frizzled/LRP-5/6 receptor complex leads to stabilization of hypophosphorylated β-catenin, which interacts with TCF/LEF proteins in the nucleus to activate transcription. In a canonical pathway, CKIα, GSK-3β, APC, and Axin act as negative regulators and all other components act positively. Abbreviations: APC = adenomatous polyposis coli, CK = casein kinase, GSK = glycogen synthase kinase, Fzd = Frizzled-Rezeptor, LRP = low-density-lipoprotein receptor related protein, Tcf/Lef = T cell-specific transcription factor/lymphoid enhancer-binding factor.
